Pathway figure: Estrogen, HER2 signalling, and the PI3K/Akt pathway in drug-resistant breast cancer.Notes: ER can activate gene transcription by nuclear translocatin following ligand binding (1) or as a result of receptor phosphorylation in the absence of ligand (2)
Paper: Multidrug-resistant breast cancer: current perspectives. Heather L Martin, et al. Breast Cancer (Dove Med Press). 2014;6:1-13. PMC3929252, F1
Text mining of the figure suggests these Homo sapiens genes: IGF1R, SRC, BAD, GSK3B, PTEN

Caption: Estrogen, HER2 signalling, and the PI3K/Akt pathway in drug-resistant breast cancer.Notes: ER can activate gene transcription by nuclear translocatin following ligand binding (1) or as a result of receptor phosphorylation in the absence of ligand (2). ERs may also be found associated with the plasma membrane in the presence of SRC and other adaptor proteins. Here, ligand binding triggers nongenomic effects via activation of signaling pathways, including the PI3K/Akt and the Ras/MAPK pathways (not shown) (3). These pathways are also activated by ligand binding to the GPR30 (4) and by growth factor binding to receptor tyrosine kinases, including HER2, inducing autophosphorylation and downstream signalling (5). The PI3K/Akt pathway (6) as indicated is a covergence point in the mechanisms implicated in drug resistance in the three types of breast cancer discussed here, as pathway hyperactivity frequently occurs with multiple downstream effects (7). Data from–,,,,,,,,Abbreviations: BAD, Bcl-2-associated death promoter; DMNTs, DNA methyltransfereases; E2, estrogen; ER, estrogen receptor; GF, growth factor; GPR30, G-protein coupled receptor 30; GSK3B, glycogen synthase kinase 3 beta; HER2, human epidermal growth factor receptor 2; IGF-1R, insulin-like growth factor receptor 1; MAPK, mitogen-activated protein kinase; mTORC1, mammalian target of rapamycin complex 1; P-gp, P-glycoprotein; PI3K, phosphatidylinositide 3-kinase; PTEN, phosphatase and tensin homolog; RTK, receptor tyrosine kinase; SRC, steroid receptor coactivator.
